Glucuronide carrier protein homolog (uidB, b1616, UniProt P0CE44)

Organism: Escherichia coli K-12 MG1655
General function: sodium ion transport

Gene Ontology
Function: integral component of membrane; plasma membrane; sodium ion transport; transporter activity